Ortholog: large subunit ribosomal protein aL49
KEGG ortholog K29201
Symbol: RP-L49a, rpl49a

Pathways:
Ribosome (map03010)
